Participants:
- a uridine in tRNA: GENERIC:13339; reactive part UMP residue (CHEBI:65315)
- a pseudouridine in tRNA: GENERIC:13934; reactive part psi-uridine residue (CHEBI:65314)
Reaction SMILES (left to right): *O[C@H]1[C@@H](O)[C@H](N2C=CC(=O)NC2=O)O[C@@H]1COP(*)(=O)[O-]>>*O[C@H]1[C@@H](O)[C@H](C2=CNC(=O)NC2=O)O[C@@H]1COP(*)(=O)[O-]
Status: approved, chemically balanced.

Enzymes curated in Swiss-Prot (35 proteins, 16 organisms):
- Homo sapiens (Human): RPUSD2, Pseudouridylate synthase RPUSD2 (Q8IZ73; physiological direction left-to-right; experimental; PMID:41136621); TRUB1, Pseudouridylate synthase TRUB1 (Q8WWH5; experimental; PMID:32926445); RPUSD4, Pseudouridylate synthase RPUSD4, mitochondrial (Q96CM3; curator inference; PMID:28082677, PMID:41136621); PUS7, Pseudouridylate synthase 7 homolog (Q96PZ0; experimental; PMID:29628141, PMID:34718722); RPUSD1, Pseudouridylate synthase RPUSD1 (Q9UJJ7; physiological direction left-to-right; experimental; PMID:41136621, PMID:41698914); PUS1, Pseudouridylate synthase 1 homolog (Q9Y606; curator inference; PMID:24722331)
- Mus musculus (Mouse): Rpusd2, Pseudouridylate synthase RPUSD2 (Q149F1; physiological direction left-to-right; by similarity); Trub1, Pseudouridylate synthase TRUB1 (Q8C0D0; by similarity); Rpusd1, Pseudouridylate synthase RPUSD1 (Q8VCZ8; physiological direction left-to-right; by similarity); Pus7, Pseudouridylate synthase 7 homolog (Q91VU7; by similarity); Rpusd4, Pseudouridylate synthase RPUSD4, mitochondrial (Q9CWX4; by similarity); Pus1, Pseudouridylate synthase 1 homolog (Q9WU56; experimental; PMID:10094309, PMID:15327771, PMID:27197761)
- Saccharomyces cerevisiae (strain ATCC 204508 / S288c) (Baker's yeast): PUS1, tRNA pseudouridine synthase 1 (Q12211; experimental; PMID:10356324, PMID:25219674, PMID:9671058)
- Schizosaccharomyces pombe (strain 972 / ATCC 24843) (Fission yeast): SPCC16C4.06c, Putative tRNA pseudouridine synthase C16C4.06c (O74451); pus2, tRNA pseudouridine synthase 2 (O94295); pus1, tRNA pseudouridine synthase 1 (O94396; experimental; PMID:11095668); SPAC25B8.05, Putative tRNA pseudouridine synthase C25B8.05 (Q9UTB3)
- Arabidopsis thaliana (Mouse-ear cress): At2g30320, Putative tRNA pseudouridine synthase (O22928)
- Bos taurus (Bovine): PUS7, Pseudouridylate synthase 7 homolog (Q08DI8; by similarity); RPUSD1, Pseudouridylate synthase RPUSD1 (Q17QT4; physiological direction left-to-right; by similarity); RPUSD4, Pseudouridylate synthase RPUSD4, mitochondrial (Q5E9Z1; by similarity)
- Caenorhabditis elegans: tag-124, Probable tRNA pseudouridine synthase tag-124 (Q09524); B0024.11, Putative pseudouridine synthase B0024.11 (Q17426)
- Candida albicans (strain SC5314 / ATCC MYA-2876) (Yeast): PUS1, tRNA pseudouridine synthase 1 (Q59S63; by similarity)
- Candida glabrata (strain ATCC 2001 / BCRC 20586 / JCM 3761 / NBRC 0622 / NRRL Y-65 / CBS 138) (Yeast) (Nakaseomyces glabratus): PUS1, tRNA pseudouridine synthase 1 (Q6FV05; by similarity)
- Danio rerio (Zebrafish) (Brachydanio rerio): rpusd1, Pseudouridylate synthase RPUSD1 (Q08C69; physiological direction left-to-right; by similarity); rpusd4, Pseudouridylate synthase RPUSD4, mitochondrial (Q6DBR0; by similarity)
- Drosophila melanogaster (Fruit fly): Pus7, Pseudouridylate synthase 7 homolog (Q9VSK9; curator inference; PMID:30526862)
- Eremothecium gossypii (strain ATCC 10895 / CBS 109.51 / FGSC 9923 / NRRL Y-1056) (Yeast) (Ashbya gossypii): PUS1, tRNA pseudouridine synthase 1 (Q755C8; by similarity)
- Kluyveromyces lactis (strain ATCC 8585 / CBS 2359 / DSM 70799 / NBRC 1267 / NRRL Y-1140 / WM37) (Yeast) (Candida sphaerica): PUS1, tRNA pseudouridine synthase 1 (Q6CWQ8; by similarity)
- Rattus norvegicus (Rat): Pus1, Pseudouridylate synthase 1 homolog (Q4KM92; by similarity); Rpusd4, Pseudouridylate synthase RPUSD4, mitochondrial (Q4QQT0; by similarity); Trub1, Pseudouridylate synthase TRUB1 (Q5M934; by similarity)
- Xenopus tropicalis (Western clawed frog) (Silurana tropicalis): rpusd4, Pseudouridylate synthase RPUSD4, mitochondrial (Q28C59; by similarity)
- Yarrowia lipolytica (strain CLIB 122 / E 150) (Yeast) (Candida lipolytica): PUS1, tRNA pseudouridine synthase 1 (Q6CC39; by similarity)

Literature: PMID:27974379

These participants make up RHEA:54572: a uridine in tRNA = a pseudouridine in tRNA
Gene Ontology function: GO:0106029 tRNA pseudouridine synthase activity
Cross-references: KEGG R03020
Specific form of: a uridine in RNA = a pseudouridine in RNA (RHEA:48348)
General form of 11 reaction(s):
- uridine(38/39/40) in tRNA = pseudouridine(38/39/40) in tRNA (RHEA:22376)
- uridine(55) in tRNA = pseudouridine(55) in tRNA (RHEA:42532)
- uridine(65) in tRNA = pseudouridine(65) in tRNA (RHEA:42536)
- uridine(13) in tRNA = pseudouridine(13) in tRNA (RHEA:42540)
- uridine(32) in tRNA = pseudouridine(32) in tRNA (RHEA:42544)
- uridine(31) in tRNA = pseudouridine(31) in tRNA (RHEA:42552)
- uridine(27/28) in mitochondrial tRNA = pseudouridine(27/28) in mitochondrial tRNA (RHEA:42560)
- uridine(38/39) in tRNA = pseudouridine(38/39) in tRNA (RHEA:42564)
- uridine(54/55) in tRNA = pseudouridine(54/55) in tRNA (RHEA:42964)
- uridine(54) in tRNA = pseudouridine(54) in tRNA (RHEA:57876)
- uridine(35) in tRNA(Tyr) = pseudouridine(35) in tRNA(Tyr) (RHEA:60556)
